Organism: Homo sapiens
Source: DisGeNet, disease

Members (15):
1. ADAMTSL2, BCL2, COL11A1, COL2A1, COL9A1, DLL3, FLNA, FLT1, GLB1, HSPG2, KDR, SOST, TRAPPC2, TRPV4, VEGFA

Category: Schwartz-Jampel Syndrome